MNXR106721: [DsrC protein]-trisulfide,NAD+ oxidoreductase (sulfite-forming)

Reaction: NADH + 3 H(+) + sulfite + Protein dithiol = Protein-trisulfide + NAD(+) + 3 H2O
Mass and charge balanced.
Compounds:
- NADH (MNXM10; chebi:57945), C21H27N7O14P2, charge -2, SMILES NC(=O)C1=CN([C@@H]2O[C@H](COP(=O)([O-])OP(=O)([O-])OC[C@H]3O[C@@H](N4C=NC5=C4N=CN=C5N)[C@H](O)[C@@H]3O)[C@@H](O)[C@H]2O)C=CC1
- H(+) (MNXM1; mnx:PROTON), H, charge 1, SMILES [H+]
- sulfite (MNXM726339; chebi:17359), O3S, charge -2, SMILES O=S([O-])[O-]
- Protein dithiol (MNXM727373; keggC:C02315), C7H11N3O3S2*2, charge 0, SMILES [*]NC(=O)[C@@H](CS)NC(=O)[C@@H](CS)NC([*])=O
- Protein-trisulfide (MNXM1562551; keggC:C22834), C7H9N3O3S3*2, charge 0, SMILES [*]NC(=O)[C@H]1CSSSC[C@@H](NC([*])=O)C(=O)N1
- NAD(+) (MNXM8; chebi:57540), C21H26N7O14P2, charge -1, SMILES NC(=O)C1=CC=C[N+]([C@@H]2O[C@H](COP(=O)([O-])OP(=O)([O-])OC[C@H]3O[C@@H](N4C=NC5=C4N=CN=C5N)[C@H](O)[C@@H]3O)[C@@H](O)[C@H]2O)=C1
- H2O (WATER; mnx:WATER), H2O, charge 0, SMILES [H]O[H]
EC numbers: 1.8.1.22 (dissimilatory sulfite reductase)

The same reaction in each source database:
- KEGG R00861 ([DsrC protein]-trisulfide,NAD+ oxidoreductase (sulfite-forming)): Protein-trisulfide + NAD+ + 3 H2O <=> Protein dithiol + Sulfite + NADH + H+
